SBML model, repository sybila/biodivine-boolean-models: Colitis-associated colon cancer

Publication: PMID 26446703

This model looks at the development of colitis-associated colon cancer in order investigate the mechanism behind inflammation-associated tumorigenesis. Dynamic simulations reveal that P53, MDM2, and AKT may constitute a core network responsible for the malignant transformation of colon epithelial cells in a pro-tumor inflammatory environment. This model can aid in furthering mechanistic studies on colitis-associated colon cancer in addition to identifying novel cancer therapies.

Compartments: extracellular; cytosol

Species
- APC [extracellular]: symbol S_34; fixed. adenomatous polyposis coli UniProt ID: P25054 Gene Name: APC Gene ID: 324 To represent premalignant IECs, APC should be set to "on" since premalignant IECs constantly express APC to supress β-catenin signaling.
- ASK1 [cytosol]: symbol S_1; initial 0; levels 0-1. apoptosis signal-regulating kinase 1 (also known as mitogen-activated Gene Name: MAP3K5 UniProt ID: Q99683 Gene ID: 4217
- TH2 [cytosol]: symbol S_2; initial 0; levels 0-1. type 2 T helper cells
- FADD  [cytosol]: symbol S_3; initial 0; levels 0-1. Fas (TNFRSF6)-associated via death domain Gene Name: FADD UniProt ID: Q13158 Gene ID: 8772
- NFKB [cytosol]: symbol S_4; initial 0; levels 0-1. nuclear factor of kappa light polypeptide gene enhancer in B-cells 1 (p105) / nuclear factor of kappa light polypeptide gene enhancer in B-cells 2 (p49/p100) / v-rel reticuloendotheliosis viral oncogene homolog A, nuclear factor of kappa light polypeptide gene enhancer in B-cells 3, p65 (avian) UniProt ID: P19838/Q00653/Q04206 Gene ID: 4790/4791/5970 Gene Name: NFKB1/NFKB2/RELA
- MEKK1 [cytosol]: symbol S_5; initial 0; levels 0-1. mitogen-activated protein kinase kinase kinase 1, E3 ubiquitin protein ligase Gene Name: MAP3K1 UniProt ID: Q13233 Gene ID: 4214
- FOS [cytosol]: symbol S_6; initial 0; levels 0-1. FBJ murine osteosarcoma viral oncogene homolog Gene Name: FOS UniProt ID: P01100 Gene ID: 2353
- CASP3 [cytosol]: symbol S_7; initial 0; levels 0-1. caspase 3, apoptosis-related cysteine peptidase Gene Name: CASP3 UniProt ID: P42574 Gene ID: 836
- JNK [cytosol]: symbol S_8; initial 0; levels 0-1. mitogen-activated protein kinase 8 Gene Name: MAPK8 UniProt ID: P45983 Gene ID: 5599
- Apoptosis [cytosol]: symbol S_9; initial 0; levels 0-1. This node represents programmed cell death, also known as apoptosis.
- CASP8 [cytosol]: symbol S_10; initial 0; levels 0-1. caspase 8, apoptosis-related cysteine peptidase Gene Name: CASP8 UniProt ID: Q14790 Gene ID: 841
- MDM2 [cytosol]: symbol S_11; initial 0; levels 0-1. Mdm2, p53 E3 ubiquitin protein ligase homolog (mouse) Gene Name: MDM2 UniProt ID: Q00987 Gene ID: 4193
- IKK [cytosol]: symbol S_12; initial 0; levels 0-1. conserved helix–loop–helix ubiquitous kinase / inhibitor of kappa light polypeptide gene enhancer in B-cells, kinase beta (also known as IKK-alpha and IKK-beta) Gene Name: CHUK/IKBKB UniProt ID: O15111/ O14920 Gene ID: 1147/3551
- IAP [cytosol]: symbol S_13; initial 0; levels 0-1. X-linked inhibitor of apoptosis / baculoviral IAP repeat containing 3 / baculoviral IAP repeat containing 2 Gene ID: 331/330/329 Gene Name: XIAP/BIRC3/BIRC2 UniProt ID: P98170/Q13489/Q13490
- TGFB [cytosol]: symbol S_14; initial 0; levels 0-1. transforming growth factor, beta 1 / transforming growth factor, beta 2 Gene Name: TGFB1/TGFB2 UniProt ID: P01137 Gene ID: 7040/7042
- TBID [cytosol]: symbol S_15; initial 0; levels 0-1. Truncated BH3 interacting domain death agonist Gene Name: BID UniProt ID: P55957 Gene ID: 637
- STAT3 [cytosol]: symbol S_16; initial 0; levels 0-1. signal transducer and activator of transcription 3 (acute-phase response factor) Gene Name: STAT3 UniProt ID: P40763 Gene ID: 6774
- DC [cytosol]: symbol S_17; initial 0; levels 0-1. dendritic cells
- CCL2 [cytosol]: symbol S_18; initial 0; levels 0-1. chemokine (C-C motif) ligand 2 Gene Name: CCL2 UniProt: P13500 Gene ID: 6347
- SOD [cytosol]: symbol S_19; initial 0; levels 0-1. superoxide dismutase 1, soluble / superoxide dismutase 2, mitochondrial (also known as Cu/ZN-SOD and Mn-SOD) Gene Name: SOD1/SOD2 UniProt ID: P00441/ P04179 Gene ID: 6647/6648
- CTL [cytosol]: symbol S_20; initial 0; levels 0-1. CD8+ cytotoxtic lymphocyte
- PGE2 [cytosol]: symbol S_21; initial 0; levels 0-1. prostaglandin E2
- SMAD [cytosol]: symbol S_22; initial 0; levels 0-1. SMAD family member 2/3/4 Gene Name: SMAD2/SMAD3/SMAD4 UniProt ID: Q15796/P84022/Q13485 Gene ID: 4087
- MEK [cytosol]: symbol S_23; initial 0; levels 0-1. mitogen-activated protein kinase kinase 1 / mitogen-activated protein kinase kinase 2 (also known as MEK1 and MEK2) Gene Name: MAP2K1/MAP2K2 UniProt ID: Q02750/P36507 Gene ID: 5604/5605
- BCL2 [cytosol]: symbol S_24; initial 0; levels 0-1. B-cell CLL/lymphoma 2 Gene Name: BCL2 UniProt ID: P10415 Gene ID: 596
- EP2 [cytosol]: symbol S_25; initial 0; levels 0-1. prostaglandin E receptor 2 (subtype EP2), 53kDa Gene Name: PTGER2 UniProt ID: P43116 Gene ID: 5732
- IL6 [cytosol]: symbol S_26; initial 0; levels 0-1. interleukin 6 (interferon, beta 2) Gene Name: IL6 UniProt ID: P05231 Gene ID: 3569
- FAS [cytosol]: symbol S_27; initial 0; levels 0-1. Fas (TNF receptor superfamily, member 6) Gene Name: FAS UniProt ID: P25445
- S1P [cytosol]: symbol S_28; initial 0; levels 0-1. Sphingosine-1-phosphate
- SMAC [cytosol]: symbol S_29; initial 0; levels 0-1. diablo, IAP-binding mitochondrial protein Gene Name: DIABLO UniProt ID: Q9NR28 Gene ID: 56616
- COX2 [cytosol]: symbol S_30; initial 0; levels 0-1. prostaglandin-endoperoxide synthase 2 (prostaglandin G/H synthase and cyclooxygenase) Gene Name: PTGS2 UniProt ID: P35354 Gene ID: 5743
- P21 [cytosol]: symbol S_31; initial 0; levels 0-1. cyclin-dependent kinase inhibitor 1A (p21, Cip1) Gene Name: CDKN1A UniProt ID: P38936 Gene ID: 1026
- TREG [cytosol]: symbol S_32; initial 0; levels 0-1. regulatory T cells
- IL4 [cytosol]: symbol S_33; initial 0; levels 0-1. interleukin 4 Gene Name: IL4 UniProt ID: P24394 Gene ID: 3565
- TNFA [cytosol]: symbol S_35; initial 0; levels 0-1. tumor necrosis factor Gene Name: TNF UniProt ID: P01375 Gene ID: 7124
- SPHK1 [cytosol]: symbol S_36; initial 0; levels 0-1. sphingosine kinase 1 Gene Name: SPHK1 UiProt ID: Q9NYA1
- TH1 [cytosol]: symbol S_37; initial 0; levels 0-1. type 1 T helper cells
- JAK [cytosol]: symbol S_38; initial 0; levels 0-1. Janus kinase 2 Gene Name: JAK2 UniProt ID: O60674 Gene ID: 3717
- Proliferation [cytosol]: symbol S_39; initial 0; levels 0-1. This node represents rapid cellular division.
- BCATENIN [cytosol]: symbol S_40; initial 0; levels 0-1. beta-catenin Gene Name: CTNNB1 UniProt ID: P35222 Gene ID: 1499
- RAF [cytosol]: symbol S_41; initial 0; levels 0-1. v-raf-1 murine leukemia viral oncogene homolog 1 Gene Name: RAF1 UniProt ID: P04049 Gene ID: 5894
- MOMP [cytosol]: symbol S_42; initial 0; levels 0-1. mitochondrial outer membrane permeabilization
- ATM [cytosol]: symbol S_43; initial 0; levels 0-1. ataxia telangiectasia mutated Gene Name: ATM UniProt ID: Q13315 Gene ID: 472
- JUN [cytosol]: symbol S_44; initial 0; levels 0-1. jun proto-oncogene Gene Name: JUN UniProt ID: P05412 Gene ID: 3725
- PP2A [cytosol]: symbol S_45; initial 0; levels 0-1. protein phosphatase 2, catalytic subunit, alpha isoform / protein phosphatase 2, catalytic subunit, beta isozyme Gene Name: PPP2CA/PPP2CB UniProt ID: P67775/ P62714 Gene ID: 5515/5516
- ERK [cytosol]: symbol S_46; initial 0; levels 0-1. mitogen-activated protein kinase 1/ mitogen-activated protein kinase 3 (also known as ERK1 and ERK2) Gene Name: MAPK1/MAPK3 UniProt ID: P28482/P27361 ID: 5594/5595
- SOCS [cytosol]: symbol S_47; initial 0; levels 0-1. suppressor of cytokine signaling 1 Gene Name: SOCS1 UniProt ID: O15524 Gene ID: 8651
- TNFR [cytosol]: symbol S_48; initial 0; levels 0-1. tumor necrosis factor receptor superfamily, member 1A Gene Name: TNFRSF1A UniProt ID: P19438 Gene ID: 7132
- CYCLIND1 [cytosol]: symbol S_49; initial 0; levels 0-1. cyclin D1 Gene Name: CCND1 UniProt ID: P24385 Gene ID: 595
- BAX [cytosol]: symbol S_50; initial 0; levels 0-1. BCL2-associated X protein Gene Name: BAX UniProt ID: Q07812 Gene ID: 581
- IL12 [cytosol]: symbol S_51; initial 0; levels 0-1. interleukin 12A Gene Name: IL12A UniProt ID: P29460 Gene ID: 3592
- CFLIP [cytosol]: symbol S_52; initial 0; levels 0-1. CASP8 and FADD-like apoptosis regulator Gene Name: CFLAR UniProt ID: O15519 Gene ID: 8837
- IFNG [cytosol]: symbol S_53; initial 0; levels 0-1. interferon, gamma Gene Name: IFNG UniProt ID: P01579 Gene ID: 3458
- SMASE [cytosol]: symbol S_54; initial 0; levels 0-1. sphingomyelin phosphodiesterase 1, acid lysosomal / sphingomyelin phosphodiesterase 2, neutral membrane (neutral sphingomyelinase) / sphingomyelin phosphodiesterase 4, neutral membrane (neutral sphingomyelinase-3) Gene Name: SMPD1/SMPD2/SMPD4 UniProt ID: P17405/ O60906/Q9NXE4 Gene ID: 6609/6610/55627
- GSK3B [cytosol]: symbol S_55; initial 0; levels 0-1. glycogen synthase kinase 3 beta Gene Name: GSK3B UniProt ID: P49841
- MAC [cytosol]: symbol S_56; initial 0; levels 0-1. macrophages
- CASP9 [cytosol]: symbol S_57; initial 0; levels 0-1. caspase 9, apoptosis-related cysteine peptidase Gene Name: CASP9 UniProt ID: P55211 Gene ID: 842
- AKT [cytosol]: symbol S_58; initial 0; levels 0-1. v-akt murine thymoma viral oncogene homolog 1 / v-akt murine thymoma viral oncogene homolog 2 Gene ID: 207/208 Gene Name: AKT1/AKT2 UniProt ID: P31749
- RAS [cytosol]: symbol S_59; initial 0; levels 0-1. v-Ki-ras2 Kirsten rat sarcoma viral oncogene homolog / v-Ha-ras Harvey rat sarcoma viral oncogene homolog Gene Name: KRAS/HRAS UniProt ID: P01116/P01112 Gene ID: 3845/3265
- GP130 [cytosol]: symbol S_60; initial 0; levels 0-1. interleukin 6 signal transducer (gp130, oncostatin M receptor) Gene Name: IL6ST UniProt ID: P40189 Gene ID: 3572
- SMAD7 [cytosol]: symbol S_61; initial 0; levels 0-1. SMAD family member 7 Gene Name: SMAD7 UniProt ID: O15105 Gene ID: 4092
- IL10 [cytosol]: symbol S_62; initial 0; levels 0-1. interleukin 10 Gene Name: IL10 UniProt ID: P22301 Gene ID: 3586
- ROS [cytosol]: symbol S_63; initial 0; levels 0-1. reactive oxygen species
- PTEN [cytosol]: symbol S_64; initial 0; levels 0-1. phosphatase and tensin homolog Gene Name: PTEN UniProt ID: P60484 Gene ID: 5728
- CYTC [cytosol]: symbol S_65; initial 0; levels 0-1. cytochrome c, somatic Gene Name: CYCS UniProt ID: P99999 Gene ID: 54205
- PI3K [cytosol]: symbol S_66; initial 0; levels 0-1. phosphoinositide-3-kinase, catalytic, alpha polypeptide / phosphoinositide-3-kinase, catalytic, beta polypeptide Gene Name: PIK3CA/PIK3CB UniProt ID: P42336/ P42338 Gene ID: 5290/5291
- IKB [cytosol]: symbol S_67; initial 0; levels 0-1. nuclear factor of kappa light polypeptide gene enhancer in B-cells inhibitor, alpha/beta Gene ID: 4792/4793 Gene Name: NFKBIA/NFKBIB UniProt ID: P25963/Q15653
- TGFR [cytosol]: symbol S_68; initial 0; levels 0-1. transforming growth factor, beta receptor II (70/80kDa) Gene Name: TGFBR2 UniProt ID: P37173 Gene ID: 7048
- P53 [cytosol]: symbol S_69; initial 0; levels 0-1. tumor protein p53 Gene Name: TP53 UniProt ID: P04637 Gene ID: 7157
- CERAMIDE [cytosol]: symbol S_70; initial 0; levels 0-1. ceramide

Logical rules
- ASK1 [cytosol]: level 1 if S_63 = 1 and not (S_31 = 1); otherwise 0
   inputs: P21 [cytosol] (inhibits), ROS [cytosol] (activates)
   ROS activates ASK1. P21 inhibits ASK1.
- TH2 [cytosol]: level 1 if S_33 = 1 and not (S_53 = 1 or S_14 = 1); otherwise 0
   inputs: TGFB [cytosol] (inhibits), IL4 [cytosol] (activates), IFNG [cytosol] (inhibits)
   TH2 cells are inhibited by IFNG. IL4 activates TH2 cells. TGFB inhibits TH2 cells.
- FADD  [cytosol]: level 1 if S_27 = 1 or S_48 = 1; otherwise 0
   inputs: FAS [cytosol] (activates), TNFR [cytosol] (activates)
   FAS activates FADD. TNFR activates FADD.
- NFKB [cytosol]: level 1 if not (S_67 = 1); otherwise 0
   inputs: IKB [cytosol] (inhibits)
   IKB inhibits NFKB.
- MEKK1 [cytosol]: level 1 if S_48 = 1 or S_68 = 1 or S_70 = 1; otherwise 0
   inputs: TNFR [cytosol] (activates), CERAMIDE [cytosol] (activates), TGFR [cytosol] (activates)
   CERAMIDE activates MEKK1. TGFR activates MEKK1. TNFR activates MEKK1.
- FOS [cytosol]: level 1 if S_46 = 1; otherwise 0
   inputs: ERK [cytosol] (activates)
   ERK activates FOS.
- CASP3 [cytosol]: level 1 if S_10 = 1 and not (S_13 = 1) or S_57 = 1 and not (S_13 = 1); otherwise 0
   inputs: IAP [cytosol] (inhibits), CASP8 [cytosol] (activates), CASP9 [cytosol] (activates)
   CASP9 activates CASP3. CASP8 activates CASP3. IAP inhibits CASP3.
- JNK [cytosol]: level 1 if S_5 = 1 or S_1 = 1; otherwise 0
   inputs: ASK1 [cytosol] (activates), MEKK1 [cytosol] (activates)
   ASK1 activates JNK. MEKK1 activates JNK.
- Apoptosis [cytosol]: level 1 if S_7 = 1; otherwise 0
   inputs: CASP3 [cytosol] (activates)
   CASP3 activates apoptosis.
- CASP8 [cytosol]: level 1 if S_3 = 1 and not (S_52 = 1 or S_31 = 1); otherwise 0
   inputs: FADD  [cytosol] (activates), CFLIP [cytosol] (inhibits), P21 [cytosol] (inhibits)
   FADD activates CASP8. P21 inhibits CASP8. CLIP inhibits CASP8.
- MDM2 [cytosol]: level 1 if S_69 = 1 and S_58 = 1 and not (S_43 = 1 or S_55 = 1); otherwise 0
   inputs: AKT [cytosol] (activates), ATM [cytosol] (inhibits), P53 [cytosol] (activates), GSK3B [cytosol] (inhibits)
   ATM inhibits MDM2. P53 in conjunction with AKT activates MDM2. GSK3B inhibits MDM2.
- IKK [cytosol]: level 1 if S_58 = 1 or S_48 = 1 and S_28 = 1; otherwise 0
   inputs: AKT [cytosol] (activates), S1P [cytosol] (activates), TNFR [cytosol] (activates)
   TNFR in conjunction with SIP activates IKK. AKT activates IKK.
- IAP [cytosol]: level 1 if S_4 = 1 and not (S_29 = 1) or S_16 = 1 and not (S_29 = 1); otherwise 0
   inputs: SMAC [cytosol] (inhibits), NFKB [cytosol] (activates), STAT3 [cytosol] (activates)
   NFKB activates IAP. SMAC inhibits IAP. STAT3 activates IAP.
- TGFB [cytosol]: level 1 if S_32 = 1; otherwise 0
   inputs: TREG [cytosol] (activates)
   TGFB is secreted by TREG.
- TBID [cytosol]: level 1 if S_10 = 1 and not (S_24 = 1); otherwise 0
   inputs: BCL2 [cytosol] (inhibits), CASP8 [cytosol] (activates)
   CASP8 activates TBID. BCL2 inhibits TBID.
- STAT3 [cytosol]: level 1 if S_38 = 1; otherwise 0
   inputs: JAK [cytosol] (activates)
   JAK actiavates STAT3.
- DC [cytosol]: level 1 if S_18 = 1 and not (S_62 = 1) or S_35 = 1 and not (S_62 = 1); otherwise 0
   inputs: TNFA [cytosol] (activates), CCL2 [cytosol] (activates), IL10 [cytosol] (inhibits)
   IL10 inhibits DC. TNFA activates DC. CCL2 activates DC.
- CCL2 [cytosol]: level 1 if S_4 = 1; otherwise 0
   inputs: NFKB [cytosol] (activates)
   NFKB activates CCL2.
- SOD [cytosol]: level 1 if S_4 = 1 or S_16 = 1; otherwise 0
   inputs: NFKB [cytosol] (activates), STAT3 [cytosol] (activates)
   NFKB activates SOD. STAT3 activates SOD.
- CTL [cytosol]: level 1 if S_53 = 1 and not (S_14 = 1); otherwise 0
   inputs: TGFB [cytosol] (inhibits), IFNG [cytosol] (activates)
   IFNG acivates CTL. TGFB inhibits CTL.
- PGE2 [cytosol]: level 1 if S_30 = 1; otherwise 0
   inputs: COX2 [cytosol] (activates)
   COC2 activates PGE2.
- SMAD [cytosol]: level 1 if S_68 = 1 and not (S_44 = 1); otherwise 0
   inputs: JUN [cytosol] (inhibits), TGFR [cytosol] (activates)
   TGFR activates SMAD. JUN inhibits SMAD.
- MEK [cytosol]: level 1 if S_41 = 1 or S_63 = 1; otherwise 0
   inputs: RAF [cytosol] (activates), ROS [cytosol] (activates)
   ROS activates MEK. RAS activates MEK.
- BCL2 [cytosol]: level 1 if S_16 = 1 and not (S_45 = 1 or S_69 = 1) or S_4 = 1 and not (S_45 = 1 or S_69 = 1); otherwise 0
   inputs: P53 [cytosol] (inhibits), NFKB [cytosol] (activates), STAT3 [cytosol] (activates), PP2A [cytosol] (inhibits)
   PP2A inhibits BCL2. NFKB activates BCL2. BCL2 inhibits P53. STAT3 activates BCL2.
- EP2 [cytosol]: level 1 if S_21 = 1; otherwise 0
   inputs: PGE2 [cytosol] (activates)
   PGE2 activates EP2.
- IL6 [cytosol]: level 1 if S_56 = 1 or S_17 = 1 or S_4 = 1; otherwise 0
   inputs: NFKB [cytosol] (activates), MAC [cytosol] (activates), DC [cytosol] (activates)
   IL6 is activated by NFKB. IL6 is activated by MAC. IL6 is activated by DC.
- FAS [cytosol]: level 1 if S_20 = 1; otherwise 0
   inputs: CTL [cytosol] (activates)
   CTL activates FAS.
- S1P [cytosol]: level 1 if S_36 = 1; otherwise 0
   inputs: SPHK1 [cytosol] (activates)
   SPHK1 activates S1P.
- SMAC [cytosol]: level 1 if S_42 = 1; otherwise 0
   inputs: MOMP [cytosol] (activates)
   MOMP activates SMAC.
- COX2 [cytosol]: level 1 if S_48 = 1 and S_28 = 1; otherwise 0
   inputs: S1P [cytosol] (activates), TNFR [cytosol] (activates)
   TNFR in conjunction with S1P activates COX2.
- P21 [cytosol]: level 1 if S_22 = 1 and not (S_55 = 1 or S_7 = 1) or S_69 = 1 and not (S_55 = 1 or S_7 = 1); otherwise 0
   inputs: P53 [cytosol] (activates), GSK3B [cytosol] (inhibits), SMAD [cytosol] (activates), CASP3 [cytosol] (inhibits)
   CASP3 inhibits P21. SMAD activates p21. GSK3B inhibits P21. P53 activates P21.
- TREG [cytosol]: level 1 if S_17 = 1 and not (S_26 = 1) or S_62 = 1 and not (S_26 = 1); otherwise 0
   inputs: DC [cytosol] (activates), IL10 [cytosol] (activates), IL6 [cytosol] (inhibits)
   DC activates TREG. IL6 inhibits TREG. IL10 activates TREG.
- IL4 [cytosol]: level 1 if S_17 = 1 or S_2 = 1; otherwise 0
   inputs: TH2 [cytosol] (activates), DC [cytosol] (activates)
   DC activates IL4. TH2 activates IL4.
- TNFA [cytosol]: level 1 if S_56 = 1; otherwise 0
   inputs: MAC [cytosol] (activates)
   TNFA activates macrophages.
- SPHK1 [cytosol]: level 1 if S_46 = 1 or S_48 = 1; otherwise 0
   inputs: TNFR [cytosol] (activates), ERK [cytosol] (activates)
   TNFR and ERK activate SPHK1.
- TH1 [cytosol]: level 1 if S_53 = 1 and not (S_14 = 1 or S_33 = 1 or S_62 = 1) or S_51 = 1 and not (S_14 = 1 or S_33 = 1 or S_62 = 1); otherwise 0
   inputs: TGFB [cytosol] (inhibits), IL4 [cytosol] (inhibits), IFNG [cytosol] (activates), IL12 [cytosol] (activates), IL10 [cytosol] (inhibits)
   IL12 activates TH1. TGFB inhibits TH1. TH1 is inhibited by IL10 and IL4. IFNG activates TH1.
- JAK [cytosol]: level 1 if S_60 = 1 and not (S_47 = 1); otherwise 0
   inputs: GP130 [cytosol] (activates), SOCS [cytosol] (inhibits)
   GP130 activates JAK. SOCS inhibits JAK.
- Proliferation [cytosol]: level 1 if S_49 = 1 and S_6 = 1 and not (S_31 = 1 or S_7 = 1); otherwise 0
   inputs: CYCLIND1 [cytosol] (activates), CASP3 [cytosol] (inhibits), FOS [cytosol] (activates), P21 [cytosol] (inhibits)
   CYCLIND1 activates Proliferation. CASP3 inhibits Proliferation. FOS activates Proliferation. P21 inhibits Proliferation.
- BCATENIN [cytosol]: level 1 if not (S_34 = 1 and S_55 = 1); otherwise 0
   inputs: APC [extracellular] (inhibits), GSK3B [cytosol] (inhibits)
   APC with GSK3B inhibits BCATENIN.
- RAF [cytosol]: level 1 if S_70 = 1 or S_59 = 1; otherwise 0
   inputs: RAS [cytosol] (activates), CERAMIDE [cytosol] (activates)
   CERAMIDE activates RAF. RAS activates RAF.
- MOMP [cytosol]: level 1 if S_15 = 1 and not (S_24 = 1) or S_50 = 1 and not (S_24 = 1) or S_70 = 1 and not (S_24 = 1); otherwise 0
   inputs: BCL2 [cytosol] (inhibits), TBID [cytosol] (activates), CERAMIDE [cytosol] (activates), BAX [cytosol] (activates)
   BAX activates MOMP. CERAMIDE activates MOMP. TBID activates MOMP. BCL2 inhibits MOMP.
- ATM [cytosol]: level 1 if S_63 = 1; otherwise 0
   inputs: ROS [cytosol] (activates)
   ROS activates ATM.
- JUN [cytosol]: level 1 if S_40 = 1 and S_8 = 1 and not (S_55 = 1) or S_46 = 1 and S_8 = 1 and not (S_55 = 1); otherwise 0
   inputs: BCATENIN [cytosol] (activates), ERK [cytosol] (activates), JNK [cytosol] (activates), GSK3B [cytosol] (inhibits)
   ERK in conjunction with JNK activates JUN. GSK3B inhibits JUN. BCATENIN in conjunction with JNK activates JUN.
- PP2A [cytosol]: level 1 if S_70 = 1 and not (S_58 = 1); otherwise 0
   inputs: AKT [cytosol] (inhibits), CERAMIDE [cytosol] (activates)
   CERAMIDE activates PP2A. AKt inhibits PP2A.
- ERK [cytosol]: level 1 if S_23 = 1; otherwise 0
   inputs: MEK [cytosol] (activates)
   MEK activates ERK.
- SOCS [cytosol]: level 1 if S_16 = 1; otherwise 0
   inputs: STAT3 [cytosol] (activates)
   STAT3 activates SOCS.
- TNFR [cytosol]: level 1 if S_35 = 1; otherwise 0
   inputs: TNFA [cytosol] (activates)
   TNFA activates TNFR.
- CYCLIND1 [cytosol]: level 1 if S_40 = 1 and not (S_55 = 1) or S_16 = 1 and not (S_55 = 1) or S_44 = 1 and not (S_55 = 1); otherwise 0
   inputs: JUN [cytosol] (activates), BCATENIN [cytosol] (activates), GSK3B [cytosol] (inhibits), STAT3 [cytosol] (activates)
   STAT3 activates CYCLIND1. GSK3B inhibits CYCLIND1. BCATENIN activates CYCLIND1. JUN activates CYCLIND1.
- BAX [cytosol]: level 1 if S_15 = 1 and S_45 = 1 and not (S_58 = 1) or S_69 = 1 and S_45 = 1 and not (S_58 = 1); otherwise 0
   inputs: AKT [cytosol] (inhibits), TBID [cytosol] (activates), P53 [cytosol] (activates), PP2A [cytosol] (activates)
   P53 activates BAX. PP2A activates BAX. AKT inhibits BAX. TBID activates BAX.
- IL12 [cytosol]: level 1 if S_17 = 1 or S_56 = 1; otherwise 0
   inputs: MAC [cytosol] (activates), DC [cytosol] (activates)
   DC activatess IL12. MAC activates IL12.
- CFLIP [cytosol]: level 1 if S_4 = 1; otherwise 0
   inputs: NFKB [cytosol] (activates)
   NFKB activates CFLIP.
- IFNG [cytosol]: level 1 if S_20 = 1 or S_37 = 1; otherwise 0
   inputs: CTL [cytosol] (activates), TH1 [cytosol] (activates)
   TH1 activates IFNG. CTL activates IFNG.
- SMASE [cytosol]: level 1 if S_3 = 1 or S_69 = 1; otherwise 0
   inputs: P53 [cytosol] (activates), FADD  [cytosol] (activates)
   P53 activates SMASE. FADD activates SMASE.
- GSK3B [cytosol]: level 1 if not (S_58 = 1 or S_25 = 1); otherwise 0
   inputs: AKT [cytosol] (inhibits), EP2 [cytosol] (inhibits)
   EP2 inhibits GSK3B. AKT inhibits GSK3B.
- MAC [cytosol]: level 1 if S_18 = 1 and not (S_62 = 1) or S_53 = 1 and not (S_62 = 1); otherwise 0
   inputs: IFNG [cytosol] (activates), CCL2 [cytosol] (activates), IL10 [cytosol] (inhibits)
   IFNG activates MAC. IL10 inhibits MAC. CCL2 activates MAC.
- CASP9 [cytosol]: level 1 if S_65 = 1 and not (S_13 = 1 or S_31 = 1); otherwise 0
   inputs: CYTC [cytosol] (activates), IAP [cytosol] (inhibits), P21 [cytosol] (inhibits)
   CYTC activates CASP9. P21 inhibits CASP9. IAP inhibits CASP9.
- AKT [cytosol]: level 1 if S_66 = 1 and not (S_7 = 1 or S_45 = 1); otherwise 0
   inputs: PI3K [cytosol] (activates), CASP3 [cytosol] (inhibits), PP2A [cytosol] (inhibits)
   PI3K activates AKT. PP2A inactivates AKT. CASP3 inhibits AKT.
- RAS [cytosol]: level 1 if S_25 = 1 or S_60 = 1; otherwise 0
   inputs: GP130 [cytosol] (activates), EP2 [cytosol] (activates)
   EP2 activates RAS. GP130 activates RAS.
- GP130 [cytosol]: level 1 if S_26 = 1; otherwise 0
   inputs: IL6 [cytosol] (activates)
   IL6 activates GP130.
- SMAD7 [cytosol]: level 1 if S_4 = 1 or S_22 = 1; otherwise 0
   inputs: NFKB [cytosol] (activates), SMAD [cytosol] (activates)
   SMAD activates SMAD7. NFKB activates SMAD7.
- IL10 [cytosol]: level 1 if S_32 = 1 or S_2 = 1; otherwise 0
   inputs: TH2 [cytosol] (activates), TREG [cytosol] (activates)
   TREG activates IL10. TH2 aactivates IL10.
- ROS [cytosol]: level 1 if S_48 = 1 and not (S_19 = 1); otherwise 0
   inputs: TNFR [cytosol] (activates), SOD [cytosol] (inhibits)
   TNFR activates ROS. SOD inhibits ROS production.
- PTEN [cytosol]: level 1 if S_69 = 1 and not (S_4 = 1 or S_44 = 1); otherwise 0
   inputs: JUN [cytosol] (inhibits), P53 [cytosol] (activates), NFKB [cytosol] (inhibits)
   PTEN is positively regulated by P53 and negatively regulated by JUN and NFKB.
- CYTC [cytosol]: level 1 if S_42 = 1; otherwise 0
   inputs: MOMP [cytosol] (activates)
   MOMP activates CYTC.
- PI3K [cytosol]: level 1 if S_25 = 1 and not (S_64 = 1) or S_59 = 1 and not (S_64 = 1); otherwise 0
   inputs: PTEN [cytosol] (inhibits), RAS [cytosol] (activates), EP2 [cytosol] (activates)
   EP2 activates PI3K. PTEN inhibits PI3K. RAS activates PI3K.
- IKB [cytosol]: level 1 if not (S_12 = 1); otherwise 0
   inputs: IKK [cytosol] (inhibits)
   IKK inhibits IKB.
- TGFR [cytosol]: level 1 if S_14 = 1 and not (S_61 = 1); otherwise 0
   inputs: TGFB [cytosol] (activates), SMAD7 [cytosol] (inhibits)
   TGFB activates TGFR. SMAD7 inhibits TGFR.
- P53 [cytosol]: level 1 if S_43 = 1 and not (S_11 = 1) or S_8 = 1 and not (S_11 = 1) or S_64 = 1 and not (S_11 = 1); otherwise 0
   inputs: PTEN [cytosol] (activates), ATM [cytosol] (activates), MDM2 [cytosol] (inhibits), JNK [cytosol] (activates)
   PTEN activates P53. ATM activates P53. JNK activates P53. MDM2 inhibits P53.
- CERAMIDE [cytosol]: level 1 if S_54 = 1 and not (S_36 = 1); otherwise 0
   inputs: SMASE [cytosol] (activates), SPHK1 [cytosol] (inhibits)
   SMASE activates CERAMIDE. SPHK1 inhibits CERAMIDE.